Circular RNA ITCH has inhibitory effect on ESCC by suppressing the Wnt/Beta-catenin pathway
Circular RNA ITCH has inhibitory effect on ESCC by suppressing the Wnt/β-catenin pathway. Fang Li, et al. Oncotarget. 2015 Mar 20;6(8):6001-6013. PMC4467417, F5

Cir-ITCH is a potential tumor suppressor acting through the control of miRNAs activity such as miR-7, miR-17, miR-214 and increase the concentration of ITCH, resulting in suppression of the canonical Wnt pathway by degradation of phosphorylated Dvl2, and inhibited the oncogene c-myc expression therefore inhibit canonical Wnt signaling.

Text mining of the figure suggests these Homo sapiens genes: ITCH, WNT3A, DVL2
